Pathway figure: Circular RNAs regulate cancer-related signaling pathways and serve as potential diagnostic biomarkers for human cancers
Paper: Circular RNAs regulate cancer-related signaling pathways and serve as potential diagnostic biomarkers for human cancers. Pranavi Garlapati, et al. Cancer Cell Int. 2021;21:317. PMC8220689, F2

Caption: CircRNAs in PI3K pathway. Activation of PI3K Pathway is involved in cancer pathogenesis. There are 2 circRNAs (hsa_circ_0067934 Hsa_circ_0002577/miR-625-5p) that are overexpressed and 4 circRNAs (circRHOBTB3, hsa-circ-0072309/miR-100. circCDK13, hsa_circ_0004018) that show reduced expression. 5 circRNAs regulate this pathway through miRNA sponging
